Tle1 (MGI:MGI:104636)
GO-CAM causal activity model. Organism: Mus musculus.

Annotated activities:
- Tle1 has chromatin binding; input Gnrh1; occurs in CNS neuron (sensu Vertebrata); occurs in hypothalamus [direct assay: PMID 16002402]
- Tle1 acts causally upstream of or within negative regulation of transcription by RNA polymerase II [direct assay: PMID 15528197]
- Tle1 acts causally upstream of or within regulation of transcription by RNA polymerase II [genetic interaction: PMID 15528197]
- Tle1 acts causally upstream of or within regulation of DNA-templated transcription [direct assay: PMID 15528197]
- Tle1 has protein binding; input Tle1 [physical interaction: PMID 12359720]
- Tle1 has protein binding; input Foxg1 [physical interaction: PMID 16314515]
- Tle1 has protein binding; input Barx2 [physical interaction: PMID 15528197]
- Tle1 has protein binding; input Lbx1 [physical interaction: PMID 15528197]
- Tle1 has transcription corepressor activity [direct assay: PMID 15528197]
Other statements:
- Tle1 (located in nucleus) [direct assay: PMID 12359720]
- Tle1 (part of transcription regulator complex) [direct assay: PMID 15528197]